Relations of Homo sapiens HARS1 in HumanCyc, through Pathway Commons
These relations were computed from reaction records, so a cited paper may support only one of the underlying steps.

HARS1 catalyses a step that follows the step catalysed by SLC38A5.
HARS1 catalyses a step that precedes the step catalysed by AK1; AK2 [PMID 5484814, 6182143, 11829477]; AK3; AK4; AK5 [PMID 10215863]; AK7; AK8; AMPD1 [PMID 1429593, 9857047, 11829477]; AMPD2 [PMID 1429593, 7646062, 9857047, 11829477, 15646034]; AMPD3 [PMID 1429593, 9857047, 11829477]; NT5C1A [PMID 8967393, 11133996]; NT5C1B [PMID 11690631, 11829477, 12750059]; NT5C2; NT5C3A; NT5E.